MNXR156219: CDP-ethanolamine: diacylglycerol ethanolamine phosphotransferase (16:1(9Z)/18:3(9Z,12Z,15Z))

Reaction: 1,2-Diacyl-sn-glycerol(16:1(9Z)/18:3(9Z,12Z,15Z)) + CDP-ethanolamine = Phosphatidylethanolamine(16:1(9Z)/18:3(9Z,12Z,15Z)) + CMP
Not balanced or not checked.
Compounds:
- 1,2-Diacyl-sn-glycerol(16:1(9Z)/18:3(9Z,12Z,15Z)) (MNXM1091526; biggM:12dgr1619Z183n3)
- CDP-ethanolamine (MNXM1103456; chebi:57876), C11H19N4O11P2, charge -1, SMILES NC1=NC(=O)N([C@@H]2O[C@H](COP(=O)([O-])OP(=O)([O-])OCC[NH3+])[C@@H](O)[C@H]2O)C=C1
- Phosphatidylethanolamine(16:1(9Z)/18:3(9Z,12Z,15Z)) (MNXM1093860; biggM:pe1619Z183n3)
- CMP (MNXM1103302; chebi:60377), C9H12N3O8P, charge -2, SMILES NC1=NC(=O)N([C@@H]2O[C@H](COP(=O)([O-])[O-])[C@@H](O)[C@H]2O)C=C1

The same reaction in each source database:
- BiGG ETHAPT_HDE_ALNA_c (CDP-ethanolamine: diacylglycerol ethanolamine phosphotransferase (16:1(9Z)/18:3(9Z,12Z,15Z))): CMP C9H12N3O8P + H+ + Phosphatidylethanolamine(16:1(9Z)/18:3(9Z,12Z,15Z)) = CDPethanolamine C11H19N4O11P2 + 1,2-Diacyl-sn-glycerol(16:1(9Z)/18:3(9Z,12Z,15Z))
